fructose 2,6-bisphosphate biosynthesis (MetaCyc pathway)

3 reactions in ModelSEED biochemistry, ordered through shared intermediates.

1. ATP + D-fructose-6-phosphate <=> ADP + H+ + D-Fructose 2,6-bisphosphate
  ATP:D-fructose-6-phosphate 2-phosphotransferase, rxn01971; EC 2.7.1.105
2. H2O + D-Fructose 2,6-bisphosphate => Phosphate + beta-D-Fructose 6-phosphate
  D-Fructose-2,6-bisphosphate 2-phosphohydrolase, rxn15361; EC 3.1.3.46, 3.1.3.46-; dG'0 -6.2 +/- 0.6 kcal/mol (eQuilibrator)
3. ATP + beta-D-Fructose 6-phosphate <=> ADP + H+ + D-Fructose 2,6-bisphosphate
  ATP:D-fructose-6-phosphate 2-phosphotransferase, rxn39359; EC 2.7.1.105; dG'0 -0.1 +/- 0.6 kcal/mol (eQuilibrator)

Classes: Metabolic Regulator Biosynthesis